Exportin-7 (gene XPO7, UniProt Q9UIA9, HMDBP08621, locus 8p21); also called Exp7, Ran-binding protein 16

Organism: Homo sapiens
Location: Nucleus; Cytoplasm (Probable); Nucleus (Probable); nuclear pore complex (Probable)
General function: Involved in binding
Specific function: Mediates the nuclear export of proteins (cargos) with broad substrate specificity. In the nucleus binds cooperatively to its cargo and to the GTPase Ran in its active GTP-bound form. Docking of this trimeric complex to the nuclear pore complex (NPC) is mediated through binding to nucleoporins. Upon transit of a nuclear export complex into the cytoplasm, disassembling of the complex and hydrolysis of Ran-GTP to Ran-GDP (induced by RANBP1 and RANGAP1, respectively) cause release of the cargo from the export receptor. XPO7 then return to the nuclear compartment and mediate another round of transport. The directionality of nuclear export is thought to be conferred by an asymmetric distribution of the GTP- and GDP-bound forms of Ran between the cytoplasm and nucleus
Domains: IBN_N (PF03810)

Associated metabolites
Guanosine triphosphate

Gene Ontology
Function: protein transporter activity; substrate-specific transporter activity; transporter activity; binding
Process: intracellular protein transport; protein transport; transport; establishment of localization

References
PMID 15489334, PMID 19413330, PMID 18083107, PMID 9872452, PMID 11071879, PMID 11024021, PMID 15282546